Caption: Regulatory pathways for SREBP-1c signaling. Insulin, in an LXR and S6 kinase-dependent manner, promotes the site-specific cleavage of pSREBP-1c. This releases transcriptionally active nSREBP-1c, which goes to the nucleus and binds sterol response elements (SRE) in the DNA to modulate target gene expression. Numerous other stimuli and regulators of SREBP-1c gene expression are not shown for brevity. Multiple types of sterols, AMPK signaling, lipins, and p53 can inhibit the cleavage/translocation event. SIRT1 and GSK3 are known to promote SREBP-1c degradation by the ubiquitin-proteasome pathway. In the current work, RNF20 is shown to cause the proteasomal degradation of nSREBP-1c, and this can be induced by PKA signaling, forskolin, or glucagon. Metformin, through PKA inhibition, is predicted to block SREBP-1c degradation, although formal demonstration of this remains to be seen. AMP, adenosine monophosphate; ATP, adenosine triphosphate; cAMP, cyclic adenosine monophosphate; PKA, protein kinase A; RNF20, Ring finger protein 20; LXRs, Liver X receptors; AMPK, AMP-activated protein kinase; pSREBP-1c, precursor SREBP-1c; nSREBP-1c, nuclear SREBP-1c; Ub, ubiquitin; SRE, sterol response element.
Paper: La Mort de la Lipogenèse: RNF20 Lashes Ubiquitin to SREBP-1c. Simon W. Beaven. Hepatology. 2014 Sep;60(3):776-778. PMC4607314, F1
Pathway figure: Regulatory pathways for SREBP-1c signaling
